# TIGAR
Organism: Homo sapiens
Identifier: Q9NQ88
Protein name: Fructose-2,6-bisphosphatase TIGAR

Regulation collected from pathway and interaction resources:
- ATM (Serine-protein kinase ATM) acts on TIGAR [SPIKE; PMID 17525332]
- ATR (Serine/threonine-protein kinase ATR) acts on TIGAR [SPIKE; PMID 18077418]
- TP53 (Cellular tumor antigen p53) activates TIGAR [ACSN, KEGG, SPIKE, Wang; PMID 16839880]
- TP53 (Cellular tumor antigen p53) induces transcription of TIGAR [ExTRI, GEREDB, PAZAR, SIGNOR, DoRothEA confidence D; PMID 20729871, 20935145, 20961644, 22782351, 23591450, 24859470, 27803158]
- CREB1 (Cyclic AMP-responsive element-binding protein 1) induces transcription of TIGAR [ExTRI, NTNU.Curated; PMID 24036271]
- hsa-miR-144* targets the mRNA of TIGAR [ncRDeathDB; PMID 25660220]
- hsa-miR-144-3p targets the mRNA of TIGAR [ncRDeathDB; PMID 25660220]
- hsa-miR-146;hsa-miR-146a targets the mRNA of TIGAR [miRTarBase; PMID 33935653]

Intercellular roles and location: intracellular